Curated chemical-gene interactions, Comparative Toxicogenomics Database
Organism: Homo sapiens

Effects on cell and tissue processes:
- [Cadmium affects cellular metabolic process] which affects the abundance of the compound, in Granulosa Cells, Cell Line, Tumor (PMID 38290317)

Compound: chelocardin (MeSH C000400)
